MNXR134736: reaction in the MetaNetX namespace

Reaction: Fridamycin E (MNXM17888) = 2-Decarboxytetrangomycin (MNXM9811)
Not balanced or not checked.
Compounds:
- Fridamycin E (MNXM17888; chebi:31636), C19H16O7, charge 0, SMILES C[C@](O)(CC(=O)O)CC1=CC=C2C(=O)C3=C(C=CC=C3O)C(=O)C2=C1O
- 2-Decarboxytetrangomycin (MNXM9811; seedM:cpd09190)

The same reaction in each source database:
- ModelSEED rxn04554: 2-Decarboxytetrangomycin = Fridamycin E
